Candidate Homo sapiens genes, from OCR of the figure and alias matching: GPI

Caption: ’s pathway). GPI, glucose-6-phosphate isomerase; PMI, phosphomannose isomerase; PMM, phosphomannomutase; GMP (marked in bold), GDP-D-mannose pyrophosphorylae; GME, GDP-D-mannose-3′,5′-epimerase; GGP, GDP-L-galactose-1-phosphate phosphorylase; GP, L-galactose-1-phosphate phosphatase; GalDH, L-galactose dehydrogenase; GLDH, L-galactono-1,4-lactone dehydrogenase.
Paper: Reducing AsA Leads to Leaf Lesion and Defence Response in Knock-Down of the AsA Biosynthetic Enzyme GDP-D-Mannose Pyrophosphorylase Gene in Tomato Plant. Chanjuan Zhang, et al. PLoS One. 2013;8(4):e61987. PMC3633959, F1
Pathway figure: Reducing AsA Leads to Leaf Lesion and Defence Response in Knock-Down of the AsA Biosynthetic Enzyme GDP-D-Mannose Pyrophosphorylase Gene in Tomato Plant
